Automatic matches of the figure's words to Homo sapiens gene names (unchecked): RHOA, RAC2, TEC, ITGAL, ITGA4, CXCR4, VCAM1, THY1, VASP, ITGAM, JAM3, ITGB2, JAM2, CD99

Caption: Leukocyte transendothelial migration pathway is affected by RCT. The pathway for leukocyte transendothelial migration generated with KEGG is shown. Each bar (blue or red) represents a gene. Red bars indicate an increase in irradiated rectal tumour gene expression as compared to non‐irradiated rectal tumour samples. Blue bars indicate a decrease. Bar height is inversely related to p‐value; a larger bar represents a smaller p‐value up to a maximum height at p‐value less then 10−8.
Paper: New specific molecular targets for radio‐chemotherapy of rectal cancer. Kristin Snipstad, et al. Mol Oncol. 2010 Feb;4(1):52-64. PMC5527962, Figure 5
Pathway figure: Leukocyte transendothelial migration pathway is affected by RCT
